D-tagatose 6-phosphate degradation in Klebsiella oxytoca

Class: Carbohydrate metabolism

Sub-pathway: D-glyceraldehyde 3-phosphate and glycerone phosphate from D-tagatose 6-phosphate
Step 2 of 2: D-tagatose-1,6-bisphosphate aldolase subunit GatY, gene gatY, UniProt Q8VS16, EC 4.1.2.40
  D-tagatofuranose 1,6-bisphosphate = D-glyceraldehyde 3-phosphate + dihydroxyacetone phosphate [RHEA:22948]
  Cofactors: Zn(2+)
  Function: Catalytic subunit of the tagatose-1,6-bisphosphate aldolase GatYZ, which catalyzes the reversible aldol condensation of dihydroxyacetone phosphate (DHAP or glycerone-phosphate) with glyceraldehyde 3-phosphate (G3P) to produce tagatose 1,6-bisphosphate (TBP). Requires GatZ subunit for full activity and stability. Is involved in the catabolism of galactitol and D-tagatose.
Step 2 of 2: D-tagatose-1,6-bisphosphate aldolase subunit GatZ, gene gatZ, UniProt Q8VS12
  Function: Component of the tagatose-1,6-bisphosphate aldolase GatYZ that is required for full activity and stability of the Y subunit. Could have a chaperone-like function for the proper and stable folding of GatY. When expressed alone, GatZ does not show any aldolase activity. Is involved in the catabolism of galactitol.
